Ligand: compound 8 [PMID: 20598884]
Type: synthetic organic

Targets:
1. mGlu5 receptor [Grm5] (allosteric modulator, negative; pKi 7.0; rat; PMID 20598884)
2. mGlu5 receptor [Grm5] (allosteric modulator, negative; pIC50 7.2; rat; PMID 20598884)